MNXR205617: reaction in the MetaNetX namespace

Reaction: 3,3',5-triiodo-L-thyronine (MNXM1013) + NADPH (MNXM738702) = iodide (MNXM1371248) + NADP(+) (MNXM5) + 3',5'-diiodo-L-thyronine (MNXM741805)
Mass and charge balanced.
Compounds:
- 3,3',5-triiodo-L-thyronine (MNXM1013; chebi:533015), C15H12I3NO4, charge 0, SMILES [NH3+][C@@H](CC1=CC(I)=C(OC2=CC=C(O)C(I)=C2)C(I)=C1)C(=O)[O-]
- NADPH (MNXM738702; chebi:57783), C21H26N7O17P3, charge -4, SMILES NC(=O)C1=CN([C@@H]2O[C@H](COP(=O)([O-])OP(=O)([O-])OC[C@H]3O[C@@H](N4C=NC5=C4N=CN=C5N)[C@H](OP(=O)([O-])[O-])[C@@H]3O)[C@@H](O)[C@H]2O)C=CC1
- iodide (MNXM1371248; chebi:16382), I, charge -1, SMILES [I-]
- NADP(+) (MNXM5; chebi:58349), C21H25N7O17P3, charge -3, SMILES NC(=O)C1=CC=C[N+]([C@@H]2O[C@H](COP(=O)([O-])OP(=O)([O-])OC[C@H]3O[C@@H](N4C=NC5=C4N=CN=C5N)[C@H](OP(=O)([O-])[O-])[C@@H]3O)[C@@H](O)[C@H]2O)=C1
- 3',5'-diiodo-L-thyronine (MNXM741805; biggM:CE2872), C15H13I2NO4, charge 0, SMILES [NH3+][C@H](CC1=CC=C(OC2=CC(I)=C(O)C(I)=C2)C=C1)C(=O)[O-]

The same reaction in each source database:
- VMH HMR_6840: Nicotinamide adenine dinucleotide phosphate + iodide + 3,5-diiodo-L-thyronine => Nicotinamide adenine dinucleotide phosphate - reduced + 3,3,5-triiodo-L-thyronine
- VMH HMR_6841: Nicotinamide adenine dinucleotide phosphate + 3,5-diiodo-L-thyronine + iodide => Nicotinamide adenine dinucleotide phosphate - reduced + 3,3,5-triiodo-L-thyronine
